Organism: Homo sapiens
Source: OmniPath curated lncRNA targets

Targets, direction not stated (1):
- SET (SET nuclear proto-oncogene): LncRNADisease; PMID 15930275

lncRNA: C1QTNF9B-AS1 (prostate and testis expressed opposite C1QTNF9B and MIPEP)
